CD36 ligand and signal transduction pathways leading to proinflammatory cytokine release
The role of CD36 in immune function: bridging innate and adaptive responses. Xiang Zhang, et al. Front Immunol. 2026 Jan 27;17(NA). PMC12885996, F4

CD36 ligand and signal transduction pathways leading to proinflammatory cytokine release. Binding of various ligands (oxLDL, TSP-1, PAMPs, Aβ peptides, apoptotic cells, oxidized phospholipids, fatty acids, AGEs) to CD36 on the plasma membrane triggers the recruitment of TLRs, forming a complex that initiates several downstream signaling pathways. Key signaling components include kinases and signaling enzymes such as the Src family (Src, Lyn, Fyn), NADPH oxidase, JAKs, PI3K/AKT, TAK1, mTOR, and MAPKs (blue); second messengers and reactive molecules like ROS (pink); transcription and nuclear factors such as STATs, nf-Kb, and AP-1 (purple); inflammatory mediators including the NLRP3 inflammasome and caspase-1 (orange); and adaptor proteins such as MyD88 and TRIF (grey). These pathways converge to activate the NLRP3 inflammasome and caspase-1, leading to the release of pro-inflammatory cytokines, thereby promoting inflammation. Oxidized Low-Density Lipoprotein (oxLDL), Thrombospondin-1 (TSP-1), Pathogen-Associated Molecular Patterns (PAMPs), Amyloid-Beta Peptides (Aβ Peptides), Advanced Glycation End-products (AGEs), Non-receptor Tyrosine Kinases (Src family), including Proto-Oncogene Tyrosine-Protein Kinase Src (Src), Tyrosine-Protein Kinase Lyn (Lyn), Proto-Oncogene Tyrosine-Protein Kinase Fyn (Fyn), Janus Kinases (JAKs), Signal Transducers and Activators of Transcription (STATs), Phosphoinositide 3-Kinase/Protein Kinase B (PI3K/AKT), Reactive Oxygen Species (ROS), Nicotinamide Adenine Dinucleotide Phosphate Oxidase (NADPH oxidase), Mitogen-Activated Protein Kinases (MAPKs), Mechanistic Target of Rapamycin (mTOR), Nuclear Factor Kappa-Light-Chain-Enhancer of Activated B Cells (nf-Kb), Activator Protein 1 (AP-1), NOD-like Receptor Family Pyrin Domain Containing 3 Inflammasome (NLRP3 inflammasome), Caspase-1, Transforming Growth Factor Beta-Activated Kinase 1 (TAK1), Myeloid Differentiation Primary Response 88 (MyD88), and TIR-Domain-Containing Adapter-Inducing Interferon-β (TRIF)

Possible Homo sapiens genes, matched automatically to the figure's text: CD36, SRC, LYN, MYD88, MTOR, NLRP3
